Relations of Homo sapiens TNXB in Comparative Toxicogenomics Database, through Pathway Commons
This database curates links between chemicals and genes. Its gene-to-gene pairs are inferred by rule, often only because both genes are linked to the same chemical, so the cited papers may not show a direct effect.

TNXB has its expression controlled by INS [PMID 28628672].
TNXB is affected by (+)-catechin [PMID 24763279]; 2,2',4,4'-Tetrabromodiphenyl ether [PMID 31675489]; 2,3,7,8-tetrachlorodibenzodioxine [PMID 21998131]; 2,4,6-tribromophenol [PMID 31675489]; 2,4-dibromophenyl 2,4,6-tribromophenyl ether [PMID 31675489]; 2-palmitoylglycerol [PMID 37199045]; 3,3',5,5'-tetrabromobisphenol A [PMID 31675489]; 3-isobutyl-1-methyl-7H-xanthine [PMID 28628672]; 4,4'-sulfonyldiphenol [PMID 28628672, 31601247]; Arsenic [PMID 25304211]; BKM120 [PMID 36139627]; CGP 52608 [PMID 28238834]; Copper [PMID 20971185]; Glyphosate [PMID 28711546, 31295307]; Phosphorus [PMID 17715259]; Resveratrol [PMID 23557933]; aflatoxin B1 [PMID 21641981]; aristolochic acid A [PMID 33212167]; benzo[a]pyrene [PMID 27901495]; bisphenol A [PMID 31601247, 31675489]; bisphenol F [PMID 28628672, 31601247]; clothianidin [PMID 29044138]; copper(II) sulfate [PMID 19549813]; crocidolite asbestos [PMID 29523930]; cyclosporin A [PMID 27989131].
TNXB is affected by decabromodiphenyl ether [PMID 31675489]; dexamethasone [PMID 28628672]; dioxygen [PMID 26516004]; doxorubicin [PMID 29803840, 37062353]; fulvestrant [PMID 31601247]; herbicide [PMID 28711546]; indometacin [PMID 28628672]; isotretinoin [PMID 20436886]; menadione [PMID 20044591]; methotrexate [PMID 24449571]; paracetamol [PMID 29067470]; paricalcitol [PMID 17715259]; silicon dioxide [PMID 25895662]; sodium arsenite [PMID 24570342, 29301061, 37682722]; sotorasib [PMID 36139627]; toluene [PMID 26717081]; trametinib [PMID 36139627]; triclosan [PMID 34523531].
TNXB is in a complex with RORA.